(3R)-N-[(2S)-1-Hydroxy-6-[(3R)-3-isocyanobutanamido]hexan-2-yl]-3-isocyanobutanamide
KEGG compound C23046

Reactions
* 2 (3R)-3-Isocyanobutanoyl-[acyl-carrier protein] + L-Lysyl-[L-lysyl-carrier protein] + 2 NADPH <=> (3R)-N-[(2S)-1-Hydroxy-6-[(3R)-3-isocyanobutanamido]hexan-2-yl]-3-isocyanobutanamide + [L-Lysyl-carrier protein] + 2 Acyl-carrier protein + 2 NADP+ (R13508, EC 2.3.1.329)
